Reaction: D-alanine + L-alanyl-gamma-D-glutamyl-meso-2,6-diaminoheptanedioate = L-alanyl-gamma-D-glutamyl-meso-2,6-diaminopimeloyl-D-alanine + H(+) + H2O
Mass and charge balanced.
Compounds:
- D-alanine (MNXM1105731; chebi:57416), C3H7NO2, charge 0, SMILES C[C@@H]([NH3+])C(=O)[O-]
- L-alanyl-gamma-D-glutamyl-meso-2,6-diaminoheptanedioate (MNXM1107671; chebi:138879), C15H26N4O8, charge 0, SMILES C[C@H](N)C(=O)N[C@H](CCC(=O)N[C@@H](CCC[C@@H](N)C(=O)O)C(=O)O)C(=O)O
- L-alanyl-gamma-D-glutamyl-meso-2,6-diaminopimeloyl-D-alanine (MNXM163832; metacycM:CPD0-1082), C18H30N5O9, charge -1, SMILES C[C@H]([NH3+])C(=O)N[C@H](CCC(=O)N[C@@H](CCC[C@@H]([NH3+])C(=O)[O-])C(=O)N[C@H](C)C(=O)[O-])C(=O)[O-]
- H(+) (MNXM1; mnx:PROTON), H, charge 1, SMILES [H+]
- H2O (WATER; mnx:WATER), H2O, charge 0, SMILES [H]O[H]

The same reaction in each source database:
- MetaCyc: L-alanyl-gamma-D-glutamyl-meso-2,6-diaminopimeloyl-D-alanine + H2O => L-alanyl-gamma-D-glutamyl-meso-diaminopimelate + D-alanine
- ModelSEED: H2O + L-Ala-gamma-D-Glu-DAP-D-Ala = D-Alanine + L-Ala-gamma-D-Glu-Dap

Names: muramoyltetrapeptide carboxypeptidase; L-lysyl-D-alanine carboxypeptidase; LD-carboxypeptidase; RXN0-5227.c; carboxypeptidase II; carboxypeptidase IIW; lysyl-D-alanine carboxypeptidase
EC numbers: 3.4.17.13 (muramoyltetrapeptide carboxypeptidase)
Source identifiers: MetaCyc RXN0-5227, ModelSEED rxn26150
MetaNetX MNXR123225
